The C4-Dicarboxylate Uptake (Dcu) Family (TC 2.A.13)
====================================================

Transporter Classification Database family. Class 2: Electrochemical Potential-driven Transporters; subclass 2.A: Porters (uniporters, symporters, antiporters). Superfamily: IT Superfamily.

Several proteins of the Dcu family have been sequenced as of 1/1998, but all are from Gram-negative bacteria. Two are from E. coli, one is from Haemophilus influenzae, one is from Serratia marscesens and one (a large, N-terminally truncated fragment) is from Wolenella succinogens. The fully sequenced proteins are of fairly uniform size (434-446 residues). They possess 12 putative transmembrane α-helical spanners, but DcuA has 10 experimentally determined TMSs with both the N- and C-termini localized to the periplasm. For DcuA, the 'positive inside' rule is obeyed, and two putative TMSs are localized to a cytoplasmic loop between TMSs 5 and 6 and in the C-terminal periplasmic region.

The two E. coli proteins, DcuA and DcuB, transport aspartate, malate, fumarate and succinate and function as antiporters with any two of these substrates. They exhibit 36% identity with 63% similarity, and both transport fumarate in exchange for succinate with the same affinity (30 μM). Since DcuA is encoded in an operon with the gene for aspartase, and DcuB is encoded in an operon with the gene for fumarase, their physiological functions may be to catalyze aspartate:fumarate and fumarate:malate exchange during the anaerobic utilization of aspartate and fumarate, respectively. However, the electroneutral antiport of fumarate for succinate during anaerobic fumarate respiration has been demonstrated, and both permeases are induced under anaerobic conditions and are subject to catabolite repression. The two transporters can apparently substitute for each other under certain physiological conditions (Engel et al., 1994; Six et al., 1994; Unden and Bongaerts, 1997).

The generalized transport reaction catalyzed by the proteins of the Dcu family is:

Dicarboxylate1 (out) + Dicarboxylate2 (in) ⇌ Dicarboxylate1 (in) + Dicarboxylate2 (out)